Relations of Homo sapiens MIR105-1 in Comparative Toxicogenomics Database, through Pathway Commons

MIR105-1 is affected by Resveratrol [PMID 23557933].